Schematic of the nuclear factor erythroid 2-related factor 2 (Nrf2)/Keap1 signaling pathway and some of the potential mechanisms by which exercise training (ExT) impacts Nrf2, antioxidant enzymes, oxidative stress, and sympathetic nerve activity
PMC6879836

Possible Mus musculus genes, matched automatically to the figure's text: Keap1, Nq1, 106821731
